iECB_1328: Murein Biosynthesis
Organism: Escherichia coli B str. REL606
15 reactions and 10 genes.

reaction | equation | compartment | EC | gene rule | PMID
Murein polymerizing transglycosylase | 2 Undecaprenyl-diphospho-N-acetylmuramoyl-(N-acetylglucosamine)-L-ala-D-glu-meso-2,6-diaminopimeloyl-D-ala-D-ala [cytosol] -> 2 H+ [cytosol] + Two linked disacharide pentapeptide murein units (uncrosslinked, middle of chain) [periplasm] + 2 Undecaprenyl diphosphate [cytosol] | several | - | (mrcA [ECB_03248] and mviN [ECB_01065]) or (mrcB [ECB_00148] and mviN [ECB_01065]) or (mviN [ECB_01065] and pbpC [ECB_02411]) | -
Murein crosslinking transpeptidase 1A:(A2pm->D-ala) (periplasm) | Two linked disacharide pentapeptide murein units (uncrosslinked, middle of chain) -> D-Alanine + Two disacharide linked murein units, pentapeptide crosslinked tetrapeptide (A2pm->D-ala) (middle of chain) | periplasm | - | ftsI [ECB_00085] or mrdA [ECB_00604] or mrcB [ECB_00148] or mrcA [ECB_03248] | -
Murein D,D-carboxypeptidase (murein5px4p) (periplasm) | H2O + Two disacharide linked murein units, pentapeptide crosslinked tetrapeptide (A2pm->D-ala) (middle of chain) -> D-Alanine + Two disacharide linked murein units, tetrapeptide corsslinked tetrapeptide (A2pm->D-ala) (middle of chain) | periplasm | 3.4.16.4 | dacA [ECB_00601] or dacB [ECB_03047] or dacC [ECB_00806] or dacD [ECB_01913] | -
Murein L,D-carboxypeptidase (murein5px4p) (periplasm) | H2O + Two disacharide linked murein units, pentapeptide crosslinked tetrapeptide (A2pm->D-ala) (middle of chain) -> D-Alanyl-D-alanine + Two disacharide linked murein units, tripeptide crosslinked tetrapeptide (A2pm->D-ala) (middle of chain) | periplasm | 3.4.17.13 | - | -
Murein crosslinking transpeptidase 1B:(A2pm->A2pm) (periplasm) | Two linked disacharide pentapeptide murein units (uncrosslinked, middle of chain) -> D-Alanyl-D-alanine + Two disacharide linked murein units, pentapeptide corsslinked tripeptide (A2pm->A2pm) (middle of chain) | periplasm | - | mrcB [ECB_00148] or mrcA [ECB_03248] | -
Murein L,D-carboxypeptidase (murein5px3p) (periplasm) | H2O + Two disacharide linked murein units, pentapeptide corsslinked tripeptide (A2pm->A2pm) (middle of chain) -> D-Alanyl-D-alanine + Two disacharide linked murein units, tripeptide crosslinked tripeptide (A2pm->A2pm) (middle of chain) | periplasm | 3.4.17.13 | - | -
Murein D,D-carboxypeptidase (murein5p5p) (periplasm) | H2O + Two linked disacharide pentapeptide murein units (uncrosslinked, middle of chain) -> D-Alanine + Two linked disacharide pentapeptide and tetrapeptide murein units (uncrosslinked, middle of chain) | periplasm | 3.4.16.4 | dacA [ECB_00601] or dacB [ECB_03047] or dacC [ECB_00806] or dacD [ECB_01913] | -
Murein D,D-carboxypeptidase (murein5p4p) (periplasm) | H2O + Two linked disacharide pentapeptide and tetrapeptide murein units (uncrosslinked, middle of chain) -> D-Alanine + Two linked disacharide tetrapeptide murein units (uncrosslinked, middle of chain) | periplasm | 3.4.16.4 | dacA [ECB_00601] or dacB [ECB_03047] or dacC [ECB_00806] or dacD [ECB_01913] | -
Murein L,D-carboxypeptidase (murein4p4p) (periplasm) | H2O + Two linked disacharide tetrapeptide murein units (uncrosslinked, middle of chain) -> D-Alanine + Two linked disacharide tetrapeptide and tripeptide murein units (uncrosslinked, middle of chain) | periplasm | 3.4.17.13 | - | -
Murein L,D-carboxypeptidase (murein4p3p) (periplasm) | H2O + Two linked disacharide tetrapeptide and tripeptide murein units (uncrosslinked, middle of chain) -> D-Alanine + Two linked disacharide tripeptide murein units (uncrosslinked, middle of chain) | periplasm | 3.4.17.13 | - | -
Murein L,D-carboxypeptidase (murein5p5p) (periplasm) | H2O + Two linked disacharide pentapeptide murein units (uncrosslinked, middle of chain) -> D-Alanyl-D-alanine + Two linked disacharide pentapeptide and tripeptide murein units (uncrosslinked, middle of chain) | periplasm | 3.4.17.13 | - | -
Murein D,D-carboxypeptidase (murein5p3p) (periplasm) | H2O + Two linked disacharide pentapeptide and tripeptide murein units (uncrosslinked, middle of chain) -> D-Alanine + Two linked disacharide tetrapeptide and tripeptide murein units (uncrosslinked, middle of chain) | periplasm | 3.4.16.4 | dacA [ECB_00601] or dacB [ECB_03047] or dacC [ECB_00806] or dacD [ECB_01913] | -
Murein polymerizing transglycosylase 2 (three linked units) | Two linked disacharide pentapeptide murein units (uncrosslinked, middle of chain) [periplasm] + Undecaprenyl-diphospho-N-acetylmuramoyl-(N-acetylglucosamine)-L-ala-D-glu-meso-2,6-diaminopimeloyl-D-ala-D-ala [cytosol] -> H+ [cytosol] + Three linked disacharide pentapeptide murein units (uncrosslinked, middle of chain) [periplasm] + Undecaprenyl diphosphate [cytosol] | several | - | (mrcA [ECB_03248] and mviN [ECB_01065]) or (mrcB [ECB_00148] and mviN [ECB_01065]) or (mviN [ECB_01065] and pbpC [ECB_02411]) | -
Murein crosslinking transpeptidase 1A:(A2pm->D-ala) (periplasm) | Three linked disacharide pentapeptide murein units (uncrosslinked, middle of chain) -> 2 D-Alanine + Three disacharide linked murein units (pentapeptide crosslinked tetrapeptide (A2pm->D-ala) tetrapeptide corsslinked tetrapeptide (A2pm->D-ala)) (middle of chain) | periplasm | - | ftsI [ECB_00085] or mrdA [ECB_00604] or mrcA [ECB_03248] or mrcB [ECB_00148] | -
Murein D,D-carboxypeptidase (murein5px4px4p) (periplasm) | H2O + Three disacharide linked murein units (pentapeptide crosslinked tetrapeptide (A2pm->D-ala) tetrapeptide corsslinked tetrapeptide (A2pm->D-ala)) (middle of chain) -> D-Alanine + Three disacharide linked murein units (tetrapeptide crosslinked tetrapeptide (A2pm->D-ala) & tetrapeptide corsslinked tetrapeptide (A2pm->D-ala)) (middle of chain) | periplasm | 3.4.16.4 | dacA [ECB_00601] or dacB [ECB_03047] or dacC [ECB_00806] or dacD [ECB_01913] | -

Genes: ftsI, mrdA, mrcB, mrcA, dacA, dacB, dacC, dacD, mviN, pbpC